A mathematical model

Compartments: bioreactor (size 1)

Species
- glucose: symbol Glcxt; initial 10.8
- acetate: symbol Ac; initial 0.4
- oxygen: symbol O2; initial 0.21
- biomass: symbol X; initial 0.001
- dummy_S: initial 0

Reactions
1. vGlcxt dummy: (nothing) => dummy_S
2. vO2 dummy: (nothing) => dummy_S
3. vAc dummy: (nothing) => dummy_S
4. vX dummy: (nothing) => dummy_S
5. O2 import (vO2): (nothing) => oxygen
6. Glcxt import (vGlcxt): (nothing) => glucose
7. Ac import (vAc): (nothing) => acetate
8. biomass generation (vX): biomass => (nothing)
9. v1: 39.43 acetate + 35 oxygen => biomass
10. v2: 9.46 glucose + 12.92 oxygen => biomass
11. v3: 9.84 glucose + 12.73 oxygen => biomass + 1.24 acetate
12. v4: 19.23 glucose => biomass + 12.12 acetate
13. update__update_Glcxt: glucose => (nothing)
   rate = vGlcxt * update__Y * bioreactor * Glcxt / (update__Km_vFBA + Glcxt)
14. update__update_Ac: acetate => (nothing)
   rate = vAc * update__Y * bioreactor * Ac / (update__Km_vFBA + Ac)
15. update__update_O2: oxygen => (nothing)
   rate = vO2 * update__Y * bioreactor * O2 / (update__Km_vFBA + O2)
16. update__update_X: (nothing) => biomass
   rate = vX * update__Y * bioreactor

Rules and equations
- vGlcxt = dummy_vGlcxt
- vAc = dummy_vAc
- vO2 = dummy_vO2
- vX = dummy_vX
- ub_vGlcxt = bounds__Vmax_vGlcxt * Glcxt / (bounds__Km_vGlcxt + Glcxt)
- update__Y = 1 * X

Parameters
dt (fba timestep) = 0.1 3600*second; bounds__dt (fba timestep) = 0.1 3600*second; bounds__Vmax_vGlcxt (Vmax_vGlcxt) = 15 10^-3 mole 3600*second^-1 gram^-1; bounds__Km_vGlcxt (Km_vGlcxt) = 0.015 10^-3 mole litre^-1; fba__lb_irrev (lower bound) = 0 10^-3 mole 3600*second^-1 gram^-1; fba__lb (lower bound) = -1000 10^-3 mole 3600*second^-1 gram^-1; fba__ub (upper bound) = 1000 10^-3 mole 3600*second^-1 gram^-1; fba__lb_vAc (lb vAc) = 0 10^-3 mole 3600*second^-1 gram^-1; fba__ub_vAc (ub vAc) = 1000 10^-3 mole 3600*second^-1 gram^-1; fba__lb_vGlcxt (lb vGlcxt) = 0 10^-3 mole 3600*second^-1 gram^-1; fba__lb_vO2 (lb vAc) = -1000 10^-3 mole 3600*second^-1 gram^-1; fba__ub_vO2 (ub vO2) = 15 10^-3 mole 3600*second^-1 gram^-1
fba__lb_vX (lb vX) = 0 10^-3 mole 3600*second^-1 gram^-1; fba__ub_vX (ub vX) = 1000 10^-3 mole 3600*second^-1 gram^-1; update__Km_vFBA (Km_vFBA) = 0.02 10^-3 mole litre^-1

This is Top level model (SBML model, repository matthiaskoenig/sbmlutils).



Diauxic Growth Model
Description
Dynamic Flux Balance Analysis of Diauxic Growth in Escherichia coli
The key variables in the mathematical model of the metabolic network are the glucose concentration (Glcxt), the acetate concentration (Ac), the biomass concentration (X), and the oxygen concentration (O2) in the gas phase.
This file has been produced by Matthias Koenig.
Copyright © 2017 Matthias Koenig
Redistribution and use of any part of this model, with or without modification, are permitted provided that the following conditions are met:
Redistributions of this SBML file must retain the above copyright notice, this list of conditions and the following disclaimer.
Redistributions in a different form must reproduce the above copyright notice, this list of conditions and the following disclaimer in the documentation and/or other materials provided with the distribution.